Organism: Geobacillus thermodenitrificans (strain NG80-2)

Sub-pathway: heme A from heme O
Step 1 of 1: Heme A synthase, gene ctaA (GTNG_0945), UniProt A4ILW9, EC 1.17.99.9
  Fe(II)-heme o + 2 A + H2O => Fe(II)-heme a + 2 AH2 [RHEA:63388]
  Cofactors: heme b
  Location: Cell membrane; Multi-pass membrane protein
  Function: Catalyzes the conversion of heme O to heme A by two successive hydroxylations of the methyl group at C8. The first hydroxylation forms heme I, the second hydroxylation results in an unstable dihydroxymethyl group, which spontaneously dehydrates, resulting in the formyl group of heme A.
  Evidence for the pathway: by sequence model

Pathway: heme A biosynthesis (porphyrin-containing compound metabolism) in Geobacillus thermodenitrificans (strain NG80-2).
